RPL40B (SGD:S000001802)
GO-CAM causal activity model. Organism: Saccharomyces cerevisiae S288C.

Annotated activities:
- RPL40B acts in cytoplasmic translation [PMID 22096102]
- RPL40B acts in protein ubiquitination [PMID 8035826]
- RPL40B acts in ribosome biogenesis [PMID 2538753]
- RPL40B acts in ribosomal large subunit assembly [PMID 22995916]
- RPL40B has protein tag activity [PMID 3038523]
- RPL40B has structural constituent of ribosome [PMID 22096102]
- RPL40B has zinc ion binding [PMID 30358795]
Other statements:
- RPL40B (located in mitochondrion) [PMID 14576278]
- RPL40B (located in mitochondrion) [PMID 16823961]
- RPL40B (part of cytosolic large ribosomal subunit) [PMID 22096102]